MNXR179986: R03522_c

Reaction: glutathione (MNXM490899) + RX = C01318 (MNXM496878) + R-S-Glutathione (MNXM734337)
Not balanced or not checked.
EC numbers: 2.5.1.18 (glutathione transferase)

The same reaction in each source database:
- ModelSEED rxn31674 (R03522_c): GSH + RX = R-S-Glutathione + C01318
